peptide chain release factor
KEGG ortholog K02839
Symbol: prfH

Genes in model organisms
* Pseudomonas aeruginosa PAO1: PA5470
